# IL-4

Ligands:
- pascolizumab (antibody, binding; pIC50 8.0; human; PMID 12296858)
- compound 52 [PMID: 32902255] (inhibitor, binding; pKd 5.7; human; PMID 34214508)